TOE1 (target of EGR1, member 1 (nuclear))
Signalling relations curated in SPIKE. Organism: Homo sapiens.

- Interacts with: SUMO1 (IP) [PMID 16169070]; APLP1 (IP) [PMID 16169070]; ABCF3 (IP) [PMID 16169070]; UNC13B (IP) [PMID 16169070]; RPS3A (IP) [PMID 16169070]; SQSTM1 (IP) [PMID 16169070]; RAB40C (IP) [PMID 16169070]; TP53 (IP) [PMID 19508870]; AP2A1 (IP) [PMID 16169070]; SH3GL3 (IP) [PMID 16169070, 16713569]; CA12 (IP) [PMID 16169070]